Regulator: MAPK1 (mitogen-activated protein kinase 1) (part 1 of 5)
Species: Homo sapiens
Database: CollecTRI2
Regulator class: candidate transcription cofactor
Content: signed links from curated resources and from text mining of abstracts (ExTRI2); counts in brackets are statements of an increase or a decrease

Activated targets (1310):
- GATA1: ExTRI2; PMID 23241114
- CCL26: ExTRI2 (4 up, 0 down); PMID 31301373, 21686182
- CXCR4: ExTRI2 (12 up, 3 down); PMID 29399411, 25514788, 26338423, 16267013, 17179222, 18312464, 26176534, 26897742 and 7 more
- NFKBIZ: ExTRI2; PMID 22131231
- GLUD1: ExTRI2 (3 up, 0 down); PMID 32034306, 35831581
- FOSL1: ExTRI2 (29 up, 1 down); PMID 17082637, 14625389, 37934103, 12892714, 18435914, 29331417, 15528491, 20385094 and 26 more
- SLC8A1: ExTRI2 (2 up, 0 down); PMID 12502566
- PIM2: ExTRI2; PMID 35802648
- ADIPOQ: ExTRI2 (6 up, 5 down); PMID 20339310, 27807394, 24890319, 19932681, 33359696, 15367685, 15711576, 30546087 and 1 more
- DLC1: ExTRI2; PMID 25525271
- CACNA1G: ExTRI2 (2 up, 0 down); PMID 22572848
- MIR15B: ExTRI2; PMID 26931521
- GPX4 (glutathione peroxidase 4): ExTRI2; PMID 36216021, 38191407
- MCL1 (MCL1 apoptosis regulator, BCL2 family member): ExTRI2 (37 up, 3 down); PMID 37030295, 21628402, 11368774, 28491825, 26346348, 18676833, 24173825, 27757735 and 33 more
- ADH1A: ExTRI2; PMID 23975865
- LAMP2 (lysosome associated membrane protein 2): ExTRI2; PMID 18701486
- L1CAM: ExTRI2 (2 up, 1 down); PMID 24660028, 24046108, 22307136
- RNF44: ExTRI2; PMID 29094484
- ADAM8 (ADAM metallopeptidase domain 8): ExTRI2; PMID 33846772
- KRT81: ExTRI2; PMID 37817112
- IRS1 (insulin receptor substrate 1): ExTRI2 (4 up, 4 down); PMID 17038556, 22289259, 33109107, 12554784, 19755487, 31061619, 29910686, 25407931
- BDNF: ExTRI2 (43 up, 0 down); PMID 12764099, 23946409, 21259048, 27864646, 15537893, 16954596, 15469046, 22820234 and 36 more
- PRKCH: ExTRI2; PMID 25186176
- ABCC4: ExTRI2; PMID 28493713
- NET1: ExTRI2 (2 up, 0 down); PMID 21986943, 32641699
- TYRP1: ExTRI2 (5 up, 4 down); PMID 24680613, 21899547, 31704261, 25126713, 21972008, 29510193, 21816215, 24346861 and 2 more
- MAP3K8: ExTRI2 (4 up, 0 down); PMID 27679858, 35982895, 21428916, 16291755
- ARL6IP5: ExTRI2; PMID 17479408, 36147468
- EIF4E: ExTRI2 (4 up, 0 down); PMID 23759595, 23770856, 9155017, 32981220, 28766096, 16983702, 28878291
- E2F2: ExTRI2 (3 up, 0 down); PMID 37028609, 29422529
- PCNA: ExTRI2 (11 up, 0 down); PMID 15253728, 38005336, 22312289, 38173373, 27188489, 35804959, 31115482, 26938432 and 7 more
- FOXP1: ExTRI2 (2 up, 0 down); PMID 33716296
- ANXA1: ExTRI2 (4 up, 0 down); PMID 32894039, 28285358, 27012521, 18684973
- NOLC1: ExTRI2; PMID 10386602
- PSIP1: ExTRI2 (2 up, 0 down); PMID 17651887, 15326476
- SYN1: ExTRI2 (2 up, 0 down); PMID 28608000, 19487674, 28132918
- KCNH8: ExTRI2; PMID 24287141, 12604337
- ARG2: ExTRI2; PMID 30545920
- HSPA5: ExTRI2 (12 up, 1 down); PMID 20650266, 23994741, 17341418, 18556704, 18829155, 17942905, 26796921, 25128814 and 5 more
- CTTN: ExTRI2 (2 up, 1 down); PMID 24971065, 15169891, 30344309, 24867096, 37539204
- GRN: ExTRI2 (2 up, 0 down); PMID 26879559, 29039535
- PTGS2: ExTRI2 (283 up, 13 down); PMID 23563696, 12670830, 21957142, 26358233, 14514436, 24348809, 22288910, 19808956 and 237 more
- ETV2: ExTRI2; PMID 32910224
- MIR222: ExTRI2; PMID 30956902
- FCER2: ExTRI2; PMID 16326421
- TNFRSF8: ExTRI2; PMID 16140928
- EPHB1: ExTRI2 (4 up, 0 down); PMID 17175230, 9535424, 18320039, 36973789
- HRH1: ExTRI2 (2 up, 0 down); PMID 21730054, 33148907
- GLI2: ExTRI2; PMID 26936993
- DMC1: ExTRI2; PMID 31210146
- MKNK1 (MAPK interacting serine/threonine kinase 1): ExTRI2 (11 up, 0 down); PMID 29045529, 28164761, 23710261, 29576605, 17903173, 15447679, 27694988, 31894299 and 4 more
- MAPK3: ExTRI2 (8 up, 2 down); PMID 20883667, 38062349, 23759595, 37482350, 29551366, 23042098, 27924558, 21305249 and 4 more
- IFT88: ExTRI2; PMID 28901443
- NECTIN1: ExTRI2; PMID 20455254
- RPS6KA5: ExTRI2 (20 up, 0 down); PMID 27482631, 30679314, 15930378, 16543895, 17196532, 24953041, 10625698, 32815825 and 21 more
- CSF2: ExTRI2 (25 up, 1 down); PMID 15316530, 12010806, 31336892, 26828432, 19850966, 12498719, 29078142, 36329016 and 12 more
- SIK1 (salt inducible kinase 1): ExTRI2 (3 up, 0 down); PMID 18837011, 15910281, 29846015
- CTHRC1: ExTRI2 (2 up, 0 down); PMID 25263696, 35181621
- OLFM4: ExTRI2 (2 up, 0 down); PMID 18764868
- ARL5B (ARF like GTPase 5B): ExTRI2; PMID 28349920
- CD83: ExTRI2 (2 up, 0 down); PMID 20672290, 24742817, 28461772
- RFFL: ExTRI2 (2 up, 0 down); PMID 24114843
- NOL3: ExTRI2 (4 up, 0 down); PMID 24045785, 20392691
- MZF1: ExTRI2; PMID 34773072
- COL3A1: ExTRI2; PMID 12763369
- DEFB4B: ExTRI2; PMID 16433908
- TGM1 (transglutaminase 1): ExTRI2; PMID 35631808
- MAPT: ExTRI2 (4 up, 0 down); PMID 37079439, 26139609, 20304032, 21934536
- CRYZ: ExTRI2 (2 up, 0 down); PMID 12383707
- RUNX1: ExTRI2 (2 up, 0 down); PMID 12576332, 24681962, 34440820, 8668214
- IL23A: ExTRI2 (15 up, 3 down); PMID 22174449, 20405269, 15626475, 33105944, 33077627, 19592489, 20408896, 32632106 and 5 more
- CCL2: ExTRI2 (96 up, 4 down); PMID 10089132, 17521728, 23430108, 11549724, 19429670, 20591826, 17039283, 15022320 and 86 more
- CHAT (choline O-acetyltransferase): ExTRI2 (2 up, 0 down); PMID 9602089, 33815562
- MIR655: ExTRI2; PMID 29321644
- SMAD3: ExTRI2 (6 up, 0 down); PMID 12824291, 29057934, 15816850, 27221338, 11811554, 17418380, 16156666, 18061125
- MSN: ExTRI2; PMID 25406076
- CEMIP (cell migration inducing hyaluronidase 1): ExTRI2; PMID 32365591
- TNMD (tenomodulin): ExTRI2; PMID 36513131
- KIT (KIT proto-oncogene, receptor tyrosine kinase): ExTRI2 (4 up, 1 down); PMID 17850794, 21084381, 24265864, 28438610
- MED1: ExTRI2 (3 up, 0 down); PMID 16314496, 23538858, 25068892
- PGR: ExTRI2 (2 up, 2 down); PMID 27619769, 27641443, 35821038, 28736153
- VCL: ExTRI2; PMID 23897765, 29338098
- ADAMTS4: ExTRI2 (3 up, 0 down); PMID 22832115, 23438438, 28956662
- MYO6: ExTRI2; PMID 36803774
- ENO2: ExTRI2; PMID 21871886, 28319070
- SOX9: ExTRI2 (7 up, 4 down); PMID 38062349, 28506998, 23840193, 26869074, 34199092, 29128538, 37532283, 25159139 and 4 more
- SLC39A1: ExTRI2; PMID 25864781
- MAFB (MAF bZIP transcription factor B): ExTRI2; PMID 15121870
- PTX3: ExTRI2 (3 up, 0 down); PMID 31795454, 31437159, 30477668
- GLMP: ExTRI2; PMID 37914704
- TNFAIP3: ExTRI2 (3 up, 0 down); PMID 30111373, 27183919
- SST: ExTRI2; PMID 24947582
- AKT1: ExTRI2 (30 up, 19 down); PMID 29344654, 18483269, 17200115, 35485293, 29046360, 36867542, 18506372, 17537959 and 47 more
- TGFB2: ExTRI2 (4 up, 0 down); PMID 16564547, 18039789, 33640015, 19235829
- PLK2: ExTRI2; PMID 21691298
- SLC16A1: ExTRI2 (2 up, 0 down); PMID 21628402, 19789340
- ARF1: ExTRI2; PMID 25754106
- ITGB3: ExTRI2 (5 up, 1 down); PMID 16739251, 27085460, 30021392, 32260160, 24632612, 19656390
- FXYD6: ExTRI2; PMID 24715268
- GFAP: ExTRI2 (5 up, 1 down); PMID 18234667, 15195687, 18322086, 34571074, 29056497, 19325229, 17643960
- CEACAM3: ExTRI2; PMID 11535873
- FUT4: ExTRI2; PMID 30670049, 33150801
- PAPOLA: ExTRI2; PMID 18084034
- GCG: ExTRI2 (6 up, 0 down); PMID 17065399, 23611362, 25704082, 21719535, 34902628
- ANK1: ExTRI2 (3 up, 0 down); PMID 18034874
- NR1I2: ExTRI2; PMID 31739702, 27394416
- EGFR: ExTRI2 (39 up, 9 down); PMID 38170570, 32678845, 31142371, 20956544, 30333876, 18658095, 34948100, 29215776 and 39 more
- PHLPP2: ExTRI2; PMID 30543152
- HAS2: ExTRI2 (8 up, 1 down); PMID 21454612, 25738334, 37156839, 28188289, 31718895, 15677552, 30818884, 24469446 and 1 more
- ORC1 (origin recognition complex subunit 1): ExTRI2; PMID 31866342
- PLTP (phospholipid transfer protein): ExTRI2; PMID 22034170
- ESR1: ExTRI2 (16 up, 4 down); PMID 23027807, 21860415, 26041383, 26394174, 15190886, 35205702, 23390495, 25777140 and 10 more
- KRT13: ExTRI2; PMID 37817112
- MAPK4 (mitogen-activated protein kinase 4): ExTRI2; PMID 24475167
- GPR143: ExTRI2; PMID 24736838
- SLC12A4: ExTRI2; PMID 21666489
- RPS6KA4: ExTRI2 (2 up, 0 down); PMID 23675462, 15910281
- CSN3: ExTRI2; PMID 10788486
- NUCLEOLIN: ExTRI2 (3 up, 0 down); PMID 11042220
- PDLIM2: ExTRI2; PMID 26499308
- MECP2: ExTRI2; PMID 30150369
- S100A10: ExTRI2; PMID 12163506
- ABCG1: ExTRI2 (2 up, 2 down); PMID 30639475, 34445501, 20713354, 24302760
- PIK3IP1: ExTRI2; PMID 31900384
- REN: ExTRI2 (2 up, 0 down); PMID 21813469, 15238629
- PTP4A3: ExTRI2; PMID 23929599
- FZD4: ExTRI2; PMID 24092775
- KIF2A (kinesin family member 2A): ExTRI2; PMID 36447525
- CDKN2A: ExTRI2 (17 up, 5 down); PMID 12592382, 30363984, 25029561, 10733595, 16169661, 23993963, 15917995, 25683165 and 13 more
- ABCC3: ExTRI2; PMID 23320839
- COL14A1: ExTRI2; PMID 37852428
- KLK3: ExTRI2 (2 up, 0 down); PMID 20628053, 17415712, 16282370
- CSF3: ExTRI2 (15 up, 0 down); PMID 23530240, 23674093, 26114754, 18555587, 20809699, 21764457, 29078142, 31836387 and 2 more
- ESM1: ExTRI2 (3 up, 1 down); PMID 24416777, 24340011, 19279691
- KDM4B: ExTRI2 (2 up, 0 down); PMID 28945223
- CELA2A: ExTRI2; PMID 10874044
- CCN2: ExTRI2 (69 up, 5 down); PMID 36078110, 15955090, 29902535, 16937320, 33260349, 12234285, 15855807, 16086056 and 46 more
- CASP14: ExTRI2; PMID 27096061
- SERPINB2 (serpin family B member 2): ExTRI2 (2 up, 0 down); PMID 21314733
- CDKN2D: ExTRI2; PMID 20890302
- GJB1: ExTRI2; PMID 25237906
- MIR134: ExTRI2; PMID 27685628
- TJP1: ExTRI2 (9 up, 2 down); PMID 19264897, 30719147, 29050311, 31771816, 30311220, 37129719, 19639579, 23428392 and 4 more
- TIMP1: ExTRI2 (15 up, 3 down); PMID 17418380, 18029162, 27362846, 24113427, 15890357, 23555182, 25560638, 12506070 and 10 more
- MICA: ExTRI2; PMID 12773514, 23860405, 35078573
- LAMB1: ExTRI2 (3 up, 0 down); PMID 22904067, 33435161, 18701453, 17259394
- PELP1 (proline, glutamate and leucine rich protein 1): ExTRI2; PMID 31938143
- MAP4K3: ExTRI2; PMID 21428916
- KRT1: ExTRI2 (3 up, 1 down); PMID 21524694, 26202967, 28094876
- TXNRD1: ExTRI2 (3 up, 0 down); PMID 25683399, 28218609
- TBX19: ExTRI2 (3 up, 0 down); PMID 35217793, 10554288
- RPS6KA6: ExTRI2; PMID 31938227, 27540520, 21372219, 15632195
- LMO2: ExTRI2; PMID 32910224
- BTG1: ExTRI2; PMID 16786164
- GCLC: ExTRI2 (8 up, 4 down); PMID 22272109, 22864849, 38148554, 19276532, 22246135, 26762064, 20128681, 31887452 and 4 more
- NRP2: ExTRI2; PMID 24121493
- GSR: ExTRI2 (2 up, 0 down); PMID 19195869
- CEBPD: ExTRI2 (3 up, 0 down); PMID 17965828, 34302803
- PAF1: ExTRI2; PMID 29864419
- DEFB103B: ExTRI2 (7 up, 0 down); PMID 20970965, 32855668, 19734018, 22526324, 19925780, 16513653
- ATP7A: ExTRI2; PMID 19574459
- TNFRSF9: ExTRI2 (3 up, 0 down); PMID 16493029, 31288851, 34864064
- CA9: ExTRI2 (4 up, 0 down); PMID 16270297, 16964400, 24164780
- RREB1: ExTRI2; PMID 19261809
- UTRN: ExTRI2; PMID 29581781, 17507653
- NFIX: ExTRI2; PMID 30266829
- GDF15: ExTRI2 (7 up, 0 down); PMID 16731769, 33640439, 34662721, 19125423, 22410117
- NOX5: ExTRI2; PMID 21297032
- AQP5: ExTRI2 (7 up, 0 down); PMID 10722758, 20588253, 20360133, 34331360
- CHRNE: ExTRI2; PMID 25605336
- DDIT3: ExTRI2 (9 up, 4 down); PMID 20533299, 17615236, 9593703, 23448571, 24930757, 17341418, 18767967, 38131250 and 4 more
- RARB: ExTRI2; PMID 25516021
- ZNF217: ExTRI2; PMID 27176634
- CD14: ExTRI2 (5 up, 1 down); PMID 34053236, 24083466, 25481858
- SELL: ExTRI2; PMID 25817163
- CCNA1: ExTRI2; PMID 33324557
- GDNF: ExTRI2 (13 up, 0 down); PMID 19721135, 23897718, 36841471, 33364963, 17210798, 30021209, 29844434, 21515689 and 5 more
- LPAR3 (lysophosphatidic acid receptor 3): ExTRI2; PMID 21686182
- WNT5A (Wnt family member 5A): ExTRI2 (4 up, 3 down); PMID 25779663, 24954857, 28587781, 33754039
- EDN1: ExTRI2 (19 up, 1 down); PMID 14730203, 36475746, 18954524, 18398338, 17054046, 15130882, 26807018, 11739382 and 7 more
- PROK1: ExTRI2; PMID 31026335
- SCG2: ExTRI2 (2 up, 0 down); PMID 17962349
- WDR1: ExTRI2; PMID 34044822
- ELAVL1 (ELAV like RNA binding protein 1): ExTRI2 (3 up, 2 down); PMID 31105838, 37451322, 33019656
- ETV1: ExTRI2 (5 up, 0 down); PMID 26936919, 33967600, 8657129, 25865047, 21087211
- SLC22A17: ExTRI2 (3 up, 0 down); PMID 21305251
- CUL4A: ExTRI2; PMID 30666499
- SERPINE2: ExTRI2 (2 up, 0 down); PMID 20942929, 31501409
- RHOA (ras homolog family member A): ExTRI2 (12 up, 4 down); PMID 25866182, 32725958, 24043311, 33858415, 12429740, 36369000, 28492141, 15371459 and 10 more
- PINK1: ExTRI2; PMID 26892626
- SOCS5: ExTRI2; PMID 37646261
- IRX2: ExTRI2; PMID 27273073, 16111543
- CDK6: ExTRI2 (5 up, 0 down); PMID 37872167, 29023945, 30515965, 30391671, 35450754
- PAX7: ExTRI2; PMID 28942144
- ACTA2: ExTRI2 (4 up, 2 down); PMID 18669633, 27567012, 34357946, 29705706, 28699690, 33238752, 37308031
- TIMD4: ExTRI2 (3 up, 0 down); PMID 30522098, 37436891
- CYP19A1: ExTRI2 (11 up, 3 down); PMID 26394174, 16973759, 19574398, 33053908, 18310282, 23696345, 24760659, 18462857 and 3 more
- SALL4: ExTRI2; PMID 29691367
- TFRC: ExTRI2 (3 up, 0 down); PMID 9885215, 26763532, 20557427, 18263604
- RHEB: ExTRI2; PMID 28286738
- TXN: ExTRI2 (3 up, 0 down); PMID 18983687, 31320475, 32180468, 32709140, 24720336, 17893047
- NPM1: ExTRI2 (3 up, 0 down); PMID 9013447, 18487954
- CIDEA: ExTRI2; PMID 34864064
- GRK2: ExTRI2 (4 up, 1 down); PMID 11997045, 30399361, 10574913, 22447027
- TNFSF13B: ExTRI2 (4 up, 0 down); PMID 28383556, 20089415, 33123136
- ALDH1A3: ExTRI2; PMID 35598658
- MUL1: ExTRI2; PMID 35233032
- MYCN: ExTRI2 (6 up, 1 down); PMID 15064733, 27686482, 21698133, 24164780
- CD1D: ExTRI2 (2 up, 0 down); PMID 25304368
- WNT10B: ExTRI2; PMID 19118527
- PHF8: ExTRI2; PMID 29330049
- IL11: ExTRI2 (10 up, 0 down); PMID 36268909, 27885183, 27872193, 28647515, 19665600, 22253262, 17332478, 22138297 and 1 more
- MYOCD: ExTRI2; PMID 31982428
- VIM: ExTRI2 (21 up, 4 down); PMID 27914516, 29393450, 29434190, 31966368, 25855378, 29681982, 22744866, 29039603 and 18 more
- SLC35A2: ExTRI2; PMID 38143314
- ACAN: ExTRI2 (4 up, 0 down); PMID 21305249, 20164682, 26247939, 12647296, 28230313
- TPH1: ExTRI2; PMID 26136513
- CHRNA3: ExTRI2; PMID 24260309
- DKK1: ExTRI2 (4 up, 0 down); PMID 21683813, 36640256, 36378535, 33172955
- TBX1: ExTRI2 (4 up, 0 down); PMID 35606058, 24445144, 34864064
- BMP2: ExTRI2 (15 up, 2 down); PMID 19001547, 23397605, 20346918, 20217480, 37644086, 33655414, 29498687, 28040510 and 6 more
- IL2RA: ExTRI2 (5 up, 0 down); PMID 23586039, 11673541, 10843677, 25284464, 24218456
- RNF113A: ExTRI2; PMID 37164050
- TEK (TEK receptor tyrosine kinase): ExTRI2 (5 up, 0 down); PMID 33946902, 16439712, 27486270
- BRCA2: ExTRI2 (5 up, 0 down); PMID 27082245, 17143532
- RAD51: ExTRI2 (2 up, 1 down); PMID 31889908, 31640742, 24525463
- GGH: ExTRI2; PMID 12679459
- JUND: ExTRI2 (4 up, 1 down); PMID 12082101, 11854297, 31178390, 14676207, 12226747
- SRSF1: ExTRI2; PMID 27526875
- BHLHE40: ExTRI2; PMID 31914631
- PIR: ExTRI2; PMID 29118270, 34343000
- CHPF: ExTRI2; PMID 28608941
- LHB: ExTRI2 (3 up, 0 down); PMID 19106114, 28936197, 12039071, 12696592
- SRC: ExTRI2; PMID 27535706, 34422073
- BAX: ExTRI2 (23 up, 14 down); PMID 11761456, 25880226, 23467622, 27430913, 15880691, 24956392, 24102522, 17934787 and 34 more
- PRDX1: ExTRI2; PMID 11796722
- SNAI1: ExTRI2 (40 up, 10 down); PMID 20144848, 23994020, 30761258, 26808296, 37057283, 25122124, 35992082, 20061081 and 41 more
- STARD4: ExTRI2; PMID 37817112
- FOXM1: ExTRI2 (15 up, 0 down); PMID 26022336, 25522167, 21858223, 30367545, 22613004, 36701930, 22982677, 34117362 and 5 more
- SOCS6: ExTRI2 (3 up, 0 down); PMID 24626642, 17210122
- HMOX1: ExTRI2 (195 up, 6 down); PMID 21964506, 23845594, 21963496, 31644887, 21808062, 19447102, 22864849, 19833168 and 143 more
- FGF2: ExTRI2 (27 up, 0 down); PMID 19100714, 30562625, 37978868, 30757966, 16905765, 24092775, 9456251, 34224989 and 12 more
- TLR4: ExTRI2 (6 up, 2 down); PMID 34502346, 21909400, 22929539, 11972630, 27174187, 20138154, 17634514, 18996347 and 3 more
- TEFM: ExTRI2; PMID 33771980
- MAP1LC3A: ExTRI2 (5 up, 1 down); PMID 36522638, 30713663, 23743762, 31433241, 37059248, 34309809, 27191263, 18594198
- HOMER1 (homer scaffold protein 1): ExTRI2 (3 up, 0 down); PMID 11356868, 22445886, 22660975, 28349920
- MUC16: ExTRI2 (2 up, 0 down); PMID 22977714, 28108627, 36034736
- LGALS3: ExTRI2; PMID 32865099
- IL18 (interleukin 18): ExTRI2 (3 up, 0 down); PMID 17235324, 16034119, 27475900
- LRP6: ExTRI2; PMID 34520730
- PKM: ExTRI2 (4 up, 0 down); PMID 28235245, 26269597, 35000669, 33144318
- CD40: ExTRI2 (3 up, 0 down); PMID 16356505, 18303184
- PVR (PVR cell adhesion molecule): ExTRI2; PMID 37516256
- ANGPTL4: ExTRI2 (6 up, 0 down); PMID 28849063, 32227417, 23617883, 20025870
- BCAP31: ExTRI2 (2 up, 0 down); PMID 31535369, 17675254
- RACK1: ExTRI2; PMID 17482134
- DYNC1I1: ExTRI2; PMID 35002514
- TNFRSF10B: ExTRI2 (35 up, 4 down); PMID 25867065, 23224239, 21044953, 21519792, 22824956, 35968322, 20515942, 21167276 and 13 more
- MAP3K1: ExTRI2; PMID 31770328, 16886662
- MYOD1: ExTRI2 (2 up, 1 down); PMID 16351709, 29967311, 23897765
- RPS6KA1: ExTRI2 (22 up, 2 down); PMID 9458825, 9885215, 11278385, 11744021, 18084084, 29895711, 11113183, 28167505 and 34 more
- THPO: ExTRI2 (2 up, 0 down); PMID 33501731
- PRDX2: ExTRI2 (2 up, 0 down); PMID 36716864, 24801752
- HAS1: ExTRI2; PMID 24627146, 17493932, 33777162
- IL1B: ExTRI2 (83 up, 9 down); PMID 26238371, 33581128, 22520385, 12322783, 32420902, 20883667, 34098107, 29276516 and 76 more
- LGALS9: ExTRI2; PMID 25754930
- COL6A3: ExTRI2; PMID 32707422
- GLP1R: ExTRI2 (3 up, 0 down); PMID 25704082, 32425572
- NOS2: ExTRI2 (97 up, 12 down); PMID 19286961, 11171562, 10586030, 14667793, 32450530, 23563696, 14505805, 9464988 and 76 more
- NTRK2: ExTRI2; PMID 29277556, 16269011
- ENG (endoglin): ExTRI2 (2 up, 0 down); PMID 20371567, 12947156
- CYP1B1: ExTRI2 (3 up, 0 down); PMID 24631339, 20093341, 26041383, 29290975
- NFKB2: ExTRI2; PMID 4291747
- HMGB1: ExTRI2 (5 up, 0 down); PMID 23623189, 32862374, 25956731, 34490475
- NR4A3: ExTRI2 (4 up, 1 down); PMID 16945922, 34175686, 15910281, 17596136, 15949808
- NOS3: ExTRI2 (19 up, 7 down); PMID 19286961, 19001547, 31877781, 28427390, 21424728, 25000310, 16164642, 21300668 and 15 more
- ARHGEF2: ExTRI2 (3 up, 1 down); PMID 24043311, 28656876, 27418645, 21572419
- ASIC1: ExTRI2 (2 up, 0 down); PMID 33184449, 27941930
- ITGA3: ExTRI2; PMID 23786209
- UBE2T: ExTRI2; PMID 34787051
- LDHA: ExTRI2 (4 up, 0 down); PMID 25446258, 27150057, 37750019, 37237135
- FYN: ExTRI2; PMID 27349276
- ADAMTS9: ExTRI2; PMID 30217729
- CTNNB1: ExTRI2 (20 up, 5 down); PMID 27713506, 22328534, 17935127, 23943615, 19737917, 21987623, 35804959, 26269426 and 19 more
- SUCLG1: ExTRI2; PMID 11337508
- ACTA1: ExTRI2 (22 up, 3 down); PMID 16598650, 33597925, 20177148, 18655827, 29116196, 23494140, 33072223, 9535747 and 16 more
- MUC4: ExTRI2 (2 up, 0 down); PMID 23630346, 36285687
- CCR1: ExTRI2 (4 up, 0 down); PMID 24713702, 17464174, 26322128
- PRMT5: ExTRI2 (2 up, 0 down); PMID 29980893, 24121109
- HMGA2: ExTRI2; PMID 29974827
- MMP15 (matrix metallopeptidase 15): ExTRI2 (3 up, 0 down); PMID 35316724
- DDR1: ExTRI2; PMID 21815193
- FUNDC1: ExTRI2 (2 up, 0 down); PMID 29961191, 30284230
- STS: ExTRI2 (2 up, 0 down); PMID 16440327, 27475900
- TTN (titin): ExTRI2 (2 up, 0 down); PMID 17636278, 22778266, 20145075, 26682816
- CACNA1C: ExTRI2; PMID 25397900
- PIAS1: ExTRI2 (4 up, 0 down); PMID 22982248, 30849179, 36208271
- CD300LB: ExTRI2; PMID 21450279
- SRRM4: ExTRI2; PMID 23928058
- MUC1: ExTRI2 (5 up, 1 down); PMID 28822766, 29709516, 24282280, 36034736, 26667143, 20137854
- FOXQ1: ExTRI2 (2 up, 0 down); PMID 36778115
- SIRT3: ExTRI2 (2 up, 0 down); PMID 30816450
- MIR1265: ExTRI2; PMID 27671318
- SERPINF1: ExTRI2 (2 up, 0 down); PMID 25550789, 22952803
- FLT4 (fms related receptor tyrosine kinase 4): ExTRI2; PMID 16959214
- KCNJ11: ExTRI2 (3 up, 0 down); PMID 18280666
- MAPKAPK2: ExTRI2 (3 up, 0 down); PMID 27694493, 20227494, 36611026, 28784290, 12943808, 10625698, 9528766
- MAPKAP1: ExTRI2; PMID 24009857
- BBS9: ExTRI2; PMID 21337395
- CHD8: ExTRI2; PMID 36575212
- SLFN11: ExTRI2 (3 up, 0 down); PMID 34693224, 37215993
- MMP3: ExTRI2 (48 up, 1 down); PMID 23548063, 31536594, 12060661, 23337889, 18036345, 17196935, 22114952, 25961789 and 32 more
- BMP7: ExTRI2 (4 up, 0 down); PMID 23296204, 20038543
- BUB1B: ExTRI2; PMID 26608463
- FMOD: ExTRI2; PMID 30144066
- LCN2: ExTRI2 (11 up, 0 down); PMID 30557604, 23381626, 24391115, 29098164, 25449697, 32170733, 34255268, 33277533 and 2 more
- KLF4: ExTRI2 (8 up, 3 down); PMID 31805013, 28068326, 22854048, 19059445, 29526737, 16077033, 35733790, 29568911 and 1 more
- METTL3: ExTRI2 (2 up, 0 down); PMID 36403721, 34611079
- CDKN1A: ExTRI2 (140 up, 31 down); PMID 17171453, 15979845, 17295239, 18272192, 23153928, 10602507, 11821415, 15665589 and 134 more
- EOMES: ExTRI2 (3 up, 0 down); PMID 16564547, 24489097, 23776078
- TNFRSF12A: ExTRI2; PMID 38007933, 29724813
- RSAD2: ExTRI2; PMID 37112880, 35163468
- FHL1: ExTRI2; PMID 23938460
- THBD: ExTRI2 (3 up, 1 down); PMID 25238231, 19609862, 23383040, 15020266
- WNK1: ExTRI2; PMID 26210886
- IPO8: ExTRI2; PMID 29552126
- GPER1: ExTRI2 (16 up, 1 down); PMID 23274518, 22430216, 18467441, 19749156, 22425775, 12027886, 19741198, 25012984 and 4 more
- BRAF: ExTRI2 (3 up, 1 down); PMID 26898828, 22369373, 22277029, 36951060, 30265855, 16172610, 30443187
- BRD7: ExTRI2; PMID 26620707
- PPP3CA: ExTRI2 (7 up, 3 down); PMID 31074217, 28750181, 22401280, 26693911, 33228785, 21055460, 25623072, 21317023 and 2 more
- CCK (cholecystokinin): ExTRI2; PMID 15030385
- FOXO4 (forkhead box O4): ExTRI2; PMID 21567078
- EGR4: ExTRI2; PMID 21228173
- AGER: ExTRI2 (13 up, 0 down); PMID 25832424, 36039739, 21807062, 12962137, 33391448, 18622638, 25956731, 34490475
- DDX3X: ExTRI2 (3 up, 0 down); PMID 31172579
- PBK: ExTRI2 (4 up, 0 down); PMID 37226642, 25881543, 15265705, 35546143, 33184870
- IRS2 (insulin receptor substrate 2): ExTRI2 (2 up, 0 down); PMID 12554784, 31061619
- AQP8: ExTRI2; PMID 25124631
- CLDN1: ExTRI2 (7 up, 5 down); PMID 29534857, 30658316, 30227306, 23389293, 30719147, 25999789, 32553076, 23766441 and 3 more
- PLCG2: ExTRI2; PMID 24092775
- CRH: ExTRI2 (2 up, 0 down); PMID 26026912, 34658758
- OLR1: ExTRI2 (4 up, 0 down); PMID 27353458, 28434118, 23430108, 35053320
- C5AR1: ExTRI2; PMID 28461772
- TNFRSF14: ExTRI2 (3 up, 0 down); PMID 30448845, 24732433, 21817114
- TRIB2: ExTRI2; PMID 36626273, 32913538
- CCNE1: ExTRI2 (3 up, 0 down); PMID 32036696, 30311108, 29995582, 36263632
- PDGFA: ExTRI2 (5 up, 0 down); PMID 31809267, 32536815, 24631531, 10446131, 25686533, 15339908
- GPHA2: ExTRI2; PMID 16150734
- F2RL3: ExTRI2; PMID 17200114
- TWIST1: ExTRI2 (5 up, 1 down); PMID 26219899, 30231922, 36647720, 31417635, 28115363, 26515726, 17308088, 17909010
- RELA: ExTRI2 (3 up, 0 down); PMID 30115027, 28620419, 29190911
- AXL: ExTRI2 (4 up, 1 down); PMID 20033237, 20977427, 12138087
- JAK1: ExTRI2; PMID 17433443
- NETO2: ExTRI2; PMID 28235897
- NOTCH2: ExTRI2 (2 up, 0 down); PMID 28713967, 23589286
- WEE1: ExTRI2 (2 up, 0 down); PMID 23416158, 16533053
- ALPL: ExTRI2 (2 up, 0 down); PMID 24239640, 25157462
- MIR494: ExTRI2; PMID 26686085
- SRP72: ExTRI2; PMID 20729213
- RNF138: ExTRI2; PMID 33907817
- DLK1: ExTRI2 (4 up, 0 down); PMID 34229599, 29104457
- LIF: ExTRI2 (10 up, 1 down); PMID 10217263, 20570039, 15613280, 30500112, 28647515, 15341921, 15572029, 29844434 and 2 more
- PPIF: ExTRI2; PMID 26973251
- MMP2: ExTRI2 (159 up, 21 down); PMID 14500381, 18063683, 28260921, 28849149, 26821191, 24587680, 23306155, 16453304 and 157 more
- SLC22A6: ExTRI2; PMID 28493713, 19837111
- STAT3 (signal transducer and activator of transcription 3): ExTRI2 (17 up, 6 down); PMID 9872331, 25422792, 11780390, 21399864, 34699606, 14551213, 24727615, 23762292 and 17 more
- AREG: ExTRI2 (13 up, 0 down); PMID 34843542, 25884419, 37816856, 16336275, 37101388, 23010081, 14701705, 28405735
- KRT6A: ExTRI2 (2 up, 0 down); PMID 37817112, 33135264
- E2F3: ExTRI2; PMID 32110093
- HACD1: ExTRI2; PMID 20440482
- PTK2: ExTRI2 (12 up, 1 down); PMID 17336041, 18922979, 17692050, 23664097, 27573547, 30473629, 28385776, 34858412 and 11 more
- COL1A2: ExTRI2 (6 up, 1 down); PMID 24080014, 25753222, 22131293, 22581442, 25181017
- IL2: ExTRI2 (48 up, 5 down); PMID 12595531, 17458858, 9484798, 15588914, 32583704, 9553058, 21893096, 25716993 and 44 more
- TRPM2: ExTRI2 (4 up, 0 down); PMID 29143372, 28322340, 29416015
- IL32: ExTRI2 (2 up, 0 down); PMID 20430472, 19228941, 29748157
- STK40 (serine/threonine kinase 40): ExTRI2; PMID 20080709
- MALT1: ExTRI2; PMID 29371921
- ANKH: ExTRI2; PMID 24997609
- PRSS56: ExTRI2; PMID 28611210
- UHRF1: ExTRI2 (3 up, 0 down); PMID 30696879
